PKM2 promotes tumor cells to secrete cytokines such as MIF and CXCL1, thereby mediating the recruitment and aggregation of MDSCs in the tumor microenvironment
PKM2 orchestrates tumor progression via metabolic reprogramming and MDSCs-mediated immune suppression in the tumor microenvironment. Wenxi Liu, et al. Front Immunol. 2025;16(NA). PMC12425903, F1

PKM2 promotes tumor cells to secrete cytokines such as MIF and CXCL1, thereby mediating the recruitment and aggregation of MDSCs in the tumor microenvironment. In addition, PKM2 promoted the production of S100 calcium-binding protein A8/A9 (S100A8/A9) in tumor cells. These dimeric proteins then bind to Toll-like receptor 4 (TLR4) expressed on adjacent tumor cells, thereby activating the NF-κB signaling pathway in tumor cells. Activation of the NF-κB signaling pathway leads to the upregulation of MIF and CXCL1 expression, ultimately forming a positive feedback loop that enhances the infiltration of MDSCs into the peritumoral area

Text mining of the figure suggests these Homo sapiens genes: TLR4, CXCL1, MIF, S100A8
